Category: Re-entrant loop
Organism: Homo sapiens
Source: TopDB, topology

Members (112):
- ABCA1, ABCA4, ABCA7, ABCG1, ABCG2, ABCG5, ABCG8, AQP1, AQP10, AQP2, AQP4, AQP5, AQP7, ATG9A, ATG9B, CACNA1A, CACNA1B, CACNA1C, CACNA1D, CACNA1E, CACNA1G, CACNA1I, CLCN1, CLCN2, CLCN6, CLCN7, CLCNKA, CNGA1, CNGA3, CNGB1, CNGB3, GRIA1, GRIA2, GRIA3, GRIK1, GRIK2, GRIN1, GRIN2A, GRIN2B, GRIN2C, GRIN2D, HCN1, HCN3, HCN4, HHAT, ITPR3, KCNC1, KCND2, KCND3, KCNH2
- KCNH5, KCNJ11, KCNJ2, KCNJ8, KCNK1, KCNK10, KCNK2, KCNK3, KCNK4, KCNK9, KCNMA1, KCNN4, KCNQ1, KCNQ2, KCNQ4, MCOLN1, MCOLN2, MCOLN3, NALCN, PKD2, PKD2L1, PORCN, SCN10A, SCN1A, SCN2A, SCN3A, SCN4A, SCN5A, SCN7A, SCN8A, SCN9A, SEC61A1, SLC12A3, SLC12A4, SLC12A5, SLC12A6, SLC12A7, SLC13A1, SLC14A1, SLC14A2, SLC1A1, SLC1A2, SLC1A3, SLC1A4, SLC1A5, SLC26A5, SLC28A3, TPCN2, TRPA1, TRPC3
- TRPC5, TRPC6, TRPM2, TRPM4, TRPM8, TRPV1, TRPV2, TRPV3, TRPV4, TRPV5, TRPV6, XKR8